KANK1: innate immunity interactions
Curated in InnateDB. Organism: Homo sapiens.

GRK5 physically associates with KANK1 (physical association). pull down, epithelial cell, breast adenocarcinoma cell line, PMID 22952844